Organism: Homo sapiens

Regulation collected from pathway and interaction resources:
- OLIG2 (Oligodendrocyte transcription factor 2) induces transcription of [this gene product] [ExTRI, Pavlidis2021; PMID 23658182]

Intercellular roles and location: intracellular
NetPath pathways: Inhibitor of differentiation (ID); Transforming growth factor beta (TGF-beta) receptor

Target: OLIG1
Identifier: Q8TAK6
Protein name: Oligodendrocyte transcription factor 1